A biochemical reaction

[Equation]
trans-4-Hydroxycyclohexanecarboxylate + NAD+ <=> 4-Oxocyclohexanecarboxylate + NADH + H+

[Compounds]
* NAD+ (C00003, C21H28N7O14P2)
* NADH (C00004, C21H29N7O14P2)
* H+ (C00080, H)
* 4-Oxocyclohexanecarboxylate (C03767, C7H10O3)
* trans-4-Hydroxycyclohexanecarboxylate (C04404, C7H12O3)

[Substrate-product pairs]
* NAD+ / NADH (RC00001)
* 4-Oxocyclohexanecarboxylate / trans-4-Hydroxycyclohexanecarboxylate (RC00144)

Name of this reaction: trans-4-hydroxycyclohexanecarboxylate:NAD+ 4-oxidoreductase
KEGG reaction R04307

[Enzymes]
* trans-4-hydroxycyclohexanecarboxylate dehydrogenase (EC 1.1.1.226)

[Orthologs]
* trans-4-hydroxycyclohexanecarboxylate dehydrogenase (chcB1, K27673)

[Cross-references]
* RHEA: 17432
